Type: synthetic organic

Targets:
KNa1.1 [Kcnt1] (channel blocker; pIC50 6.2; mouse; PMID 33859800)
KNa1.1 [KCNT1] (channel blocker; pIC50 7.4; human; PMID 33859800)

Ligand: PRX-2904